Reaction: Undecaprenyl-diphospho-N-acetylmuramoyl-(N-acetylglucosamine)-L-alanyl-D-isoglutaminyl-L-lysyl-(glycyl)3-D-alanyl-D-alanine + 2 Glycyl-tRNA(Gly) = Undecaprenyl-diphospho-N-acetylmuramoyl-(N-acetylglucosamine)-L-alanyl-D-isoglutaminyl-L-lysyl-(glycyl)5-D-alanyl-D-alanine + 2 a tRNAGly
Not balanced or not checked.
Compounds:
- Undecaprenyl-diphospho-N-acetylmuramoyl-(N-acetylglucosamine)-L-alanyl-D-isoglutaminyl-L-lysyl-(glycyl)3-D-alanyl-D-alanine (MNXM1370451; keggC:C17542), C100H166N12O28P2, charge 0, SMILES CC(=O)N[C@H]1[C@H](O[C@H]2[C@H](O[C@H](C)C(=O)N[C@@H](C)C(=O)N[C@H](CCC(=O)N[C@@H](CCCCNC(=O)CNC(=O)CNC(=O)CN)C(=O)N[C@H](C)C(=O)N[C@H](C)C(=O)O)C(N)=O)[C@@H](NC(C)=O)[C@@H](OP(=O)(O)OP(=O)(O)OC/C=C(/C)CC/C=C(/C)CC/C=C(/C)CC/C=C(/C)CC/C=C(/C)CC/C=C(/C)CC/C=C(/C)CC/C=C(/C)CC/C=C(\C)CC/C=C(\C)CCC=C(C)C)O[C@@H]2CO)O[C@H](CO)[C@@H](O)[C@@H]1O
- Glycyl-tRNA(Gly) (MNXM741181; keggC:C02412), C17H28NO17P2*3, charge 0, SMILES [*][C@@H]1O[C@H](COP(=O)(O)O[C@H]2[C@@H](O)[C@H]([*])O[C@@H]2COP(=O)(O)O[C@H]2[C@@H](O)[C@H]([*])O[C@@H]2CO)[C@@H](OC(=O)CN)[C@H]1O
- Undecaprenyl-diphospho-N-acetylmuramoyl-(N-acetylglucosamine)-L-alanyl-D-isoglutaminyl-L-lysyl-(glycyl)5-D-alanyl-D-alanine (MNXM1370668; keggC:C05895), C104H172N14O30P2, charge 0, SMILES CC(=O)N[C@H]1[C@H](O[C@H]2[C@H](O[C@H](C)C(=O)N[C@@H](C)C(=O)N[C@H](CCC(=O)N[C@@H](CCCCNC(=O)CNC(=O)CNC(=O)CNC(=O)CNC(=O)CN)C(=O)N[C@H](C)C(=O)N[C@H](C)C(=O)O)C(N)=O)[C@@H](NC(C)=O)[C@@H](OP(=O)(O)OP(=O)(O)OC/C=C(/C)CC/C=C(/C)CC/C=C(/C)CC/C=C(/C)CC/C=C(/C)CC/C=C(/C)CC/C=C(/C)CC/C=C(/C)CC/C=C(\C)CC/C=C(\C)CCC=C(C)C)O[C@@H]2CO)O[C@H](CO)[C@@H](O)[C@@H]1O
- a tRNAGly (MNXM90340; metacycM:GLY-tRNAs), C28H34N11O21P3*, charge -3, SMILES [*]OP(=O)([O-])OC[C@H]1O[C@@H](N2C=CC(N)=NC2=O)[C@H](O)[C@@H]1OP(=O)([O-])OC[C@H]1O[C@@H](N2C=CC(N)=NC2=O)[C@H](O)[C@@H]1OP(=O)([O-])OC[C@H]1O[C@@H](N2C=NC3=C(N)N=CN=C32)[C@H](O)[C@@H]1O

The same reaction in each source database:
- KEGG: 2 Glycyl-tRNA(Gly) + Undecaprenyl-diphospho-N-acetylmuramoyl-(N-acetylglucosamine)-L-alanyl-D-isoglutaminyl-L-lysyl-(glycyl)3-D-alanyl-D-alanine <=> 2 tRNA(Gly) + Undecaprenyl-diphospho-N-acetylmuramoyl-(N-acetylglucosamine)-L-alanyl-D-isoglutaminyl-L-lysyl-(glycyl)5-D-alanyl-D-alanine

Names: glycyl-tRNA:undecaprenyl-diphospho-N-acetylmuramoyl-(N-acetylglucosamine)-L-alanyl-D-isoglutaminyl-L-lysyl-(glycyl)3-D-alanyl-D-alanine glycyltransferase; N-acetylmuramoyl-L-alanyl-D-glutamyl-L-lysyl-(N(6)-triglycine)-D-alanyl-D-alanine-diphosphoundecaprenyl-N-acetylglucosamine:glycine glycyltransferase
EC numbers: 2.3.2.18 (N-acetylmuramoyl-L-alanyl-D-glutamyl-L-lysyl-(N(6)-triglycine)-D-alanyl-D-alanine-diphosphoundecaprenyl-N-acetylglucosamine:glycine glycyltransferase)
Source identifiers: KEGG R08778
MetaNetX MNXR112274
